Complex: Lymphotoxin-alpha-TNFRSF14 receptor complex
Organism: Homo sapiens
Complex Portal accession: CPX-9222
Also called: TNFB-TNFRSF14 complex; LTA-HVEA complex; TNFSF1-TNFRSF14 complex; LTA-HVEM complex
Assembly: Heterohexamer

Receptor complex which may play a role in lymphoid organ development and cytotoxic responses in the immune system. Little is known about LTA's effects through TNFRSF14 as their interaction is thought to be weak. LTA also mediates its effects through two other receptors: TNFRSF1A (CPX-8945) and TNFRSF1B (CPX-9221).

Properties: LTA is a 25kDa 171 amino acid glycoprotein that forms a compact soluble homotrimer of protomers possessing a conserved beta-strand jellyroll fold. Each protomer is formed by an inner and outer beta-sheet consisting of strands A'AHCF and B'BGDE, respectively. LTA forms a homotrimer that binds TNFRSF14 with low affinity.

Gene Ontology: tumor necrosis factor receptor activity (GO:0005031); plasma membrane (GO:0005886); tumor necrosis factor receptor superfamily complex (GO:0002947)

Components:
LTA (Lymphotoxin-alpha, UniProt P01374), 3 copies
TNFRSF14 (Tumor necrosis factor receptor superfamily member 14, UniProt Q92956), 3 copies

Reactome: R-HSA-5675769
Evidence: physical interaction evidence used in manual assertion (ECO:0000353); intact:EBI-524101
References: PMID 9462508, PMID 23524463, PMID 18613837